dpy30 (ZFIN:ZDB-GENE-040718-136)
GO-CAM causal activity model. Organism: Danio rerio.

Annotated activities:
- dpy30 acts causally upstream of or within embryonic hemopoiesis [mutant phenotype: PMID 25139354]